COA SYNTHESIS in an organism that the file does not name
Subsystem of Published model iRS605_fixed, a genome-scale metabolic model of an organism that the file does not name. It holds 1 reaction.
The model file names no subsystems; reactions are grouped by the subsystem or pathway that their identifiers have in BiGG, VMH, KEGG or MetaCyc, so a group may be only a fragment of its pathway.

1. pantetheine-phosphate adenylyltransferase
   ATP + H+ + Pantetheine 4'-phosphate <=> Dephospho-CoA + Diphosphate  (cytosol)